Relations of Homo sapiens SMYD2 in Comparative Toxicogenomics Database, through Pathway Commons
This database curates links between chemicals and genes. Its gene-to-gene pairs are inferred by rule, often only because both genes are linked to the same chemical, so the cited papers may not show a direct effect.

SMYD2 has its expression controlled by NOG [PMID 27188386].
SMYD2 has its state changed by DDC [PMID 11445284, 21782458].
SMYD2 is affected by 17beta-estradiol [PMID 32030086, 32145629]; AZ505; CGP 52608 [PMID 28238834]; Enterolactone [PMID 19167446]; LLY-507; N(alpha)-methyl-L-tryptophan [PMID 31054353]; S-Adenosyl-L-methionine; Vitamin E [PMID 19244175]; Zinc deficiency [PMID 22171008]; acrylamide [PMID 32763439]; all-trans-retinoic acid [PMID 21934132, 33167477]; aristolochic acid A [PMID 33212167]; bis(2-ethylhexyl) phthalate [PMID 31163220]; bisphenol A [PMID 25181051, 29275510, 30816183, 30903817, 32030086, 32145629 and 2 more]; carbamazepine [PMID 25979313]; cobalt dichloride [PMID 19320972]; copper(II) sulfate [PMID 19549813]; coumestrol [PMID 19167446]; cyclosporin A [PMID 25562108, 27989131]; dicrotophos [PMID 28302478]; dorsomorphin [PMID 27188386]; doxorubicin [PMID 29803840]; ethanol [PMID 35149083]; ethyl methanesulfonate [PMID 23649840]; ivermectin [PMID 32959892].
SMYD2 is affected by levonorgestrel [PMID 19074003]; menadione [PMID 20044591]; methyl methanesulfonate [PMID 23649840]; panobinostat [PMID 26272509, 27188386]; paracetamol [PMID 21420995]; phenobarbital [PMID 19159669]; phenylmercury acetate [PMID 26272509, 27188386]; testosterone undecanoate [PMID 19074003]; trichostatin A [PMID 24935251, 26272509, 27188386]; valproic acid [PMID 15901671, 17292431, 23179753, 24383497, 24935251, 25979313 and 4 more].
SMYD2 is in a complex with RORA.